3-hydroxybutyryl-CoA dehydratase
EC 4.2.1.55
Class: Lyases > Carbon-oxygen lyases > Hydro-lyases
Systematic name: (3R)-3-hydroxybutanoyl-CoA hydro-lyase (crotonoyl-CoA-forming)
Also called: D-3-hydroxybutyryl coenzyme A dehydratase; D-3-hydroxybutyryl-CoA dehydratase; enoyl coenzyme A hydrase (D); (3R)-3-hydroxybutanoyl-CoA hydro-lyase

## Reaction
* (3R)-3-hydroxybutanoyl-CoA = crotonoyl-CoA + H2O

## Reactions in KEGG
* (R)-3-Hydroxybutanoyl-CoA <=> Crotonoyl-CoA + H2O (R03027)

## Substrates
* (3R)-3-hydroxybutanoyl-CoA

## Products
* crotonoyl-CoA; H2O

## Pathways
* Glyoxylate and dicarboxylate metabolism (map00630)
* Butanoate metabolism (map00650)
* Metabolic pathways (map01100)
* Microbial metabolism in diverse environments (map01120)

## Comment
* Also acts on crotonoyl thioesters of pantetheine and acyl-carrier protein.

## Orthologs
* 3-hydroxybutyryl-CoA dehydratase (croR, K17865)

## History
* EC 4.2.1.55 created 1972

## References
* Moskowitz GJ and Merrick JM. Metabolism of poly-beta-hydroxybutyrate. II. Enzymatic synthesis of D-(-)-beta hydroxybutyryl coenzyme A by an enoyl hydrase from Rhodospirillum rubrum. Biochemistry 8:2748-55 (1969) PMID:5808333
